Kulyashov2020 - Genome-Scale Metabolic Model for Geobacillus icigianus (BioModels BIOMD0000001091): Pyrimidine metabolism
Organism: Geobacillus icigianus
62 reactions and 71 genes.
The model assigns no subsystems; reactions are grouped by the KEGG pathway of their KEGG reaction, so a group may be only a fragment of its pathway.

1. ATP:CMP phosphotransferase (U18), EC 2.7.4.25, 2.7.4.14
   ATP + CMP + H+ <-> ADP + CDP  (cytosol)
   Genes: KFX32649.1 and EP10_12210
   Rhea 11601, 11603; KEGG R00512; MetaNetX MNXR97047

2. 2'-Deoxycytidine diphosphate:oxidized-thioredoxin 2'-oxidoreductase (RNDR3), EC 1.17.4.1
   CDP + trdrd -> dCDP + H2O + trdox  (cytosol)
   Genes: EP10_08150 or EP10_08145
   Rhea 28041, 28040; KEGG R02024; MetaNetX MNXR104064

3. ATP:dCDP phosphotransferase (NDPK7), EC 2.7.4.6
   ATP + dCDP <-> ADP + dCTP  (cytosol)
   Genes: KFX32670.1 and EP10_12325
   Rhea 27681, 27679; KEGG R02326; MetaNetX MNXR101939

4. dCTP:cytidine 5'-phosphotransferase (R02371), EC 2.7.1.48
   Cytidine + dCTP <-> CMP + dCDP + H+  (cytosol)
   Genes: EP10_01550
   KEGG R02371; MetaNetX MNXR97200

5. ATP:dCMP phosphotransferase (U17), EC 2.7.4.25, 2.7.4.14
   ATP + dCMP + H+ <-> ADP + dCDP  (cytosol)
   Genes: KFX32649.1 and EP10_12210
   Rhea 25095, 25097; KEGG R01665; MetaNetX MNXR97053

6. dCTP:uridine 5'-phosphotransferase (R02327), EC 2.7.1.48
   dCTP + Uridine <-> dCDP + H+ + UMP  (cytosol)
   Genes: EP10_01550
   KEGG R02327; MetaNetX MNXR97206

7. dATP:uridine 5'-phosphotransferase (R01549), EC 2.7.1.48
   dATP + Uridine <-> dADP + H+ + UMP  (cytosol)
   Genes: EP10_01550
   KEGG R01549; MetaNetX MNXR97177

8. dATP:cytidine 5'-phosphotransferase (R01548), EC 2.7.1.48
   Cytidine + dATP <-> CMP + dADP + H+  (cytosol)
   Genes: EP10_01550
   KEGG R01548; MetaNetX MNXR97172

9. dTTP:uridine 5'-phosphotransferase (R02097), EC 2.7.1.48
   TTP + Uridine <-> dTDP + H+ + UMP  (cytosol)
   Genes: EP10_01550
   KEGG R02097; MetaNetX MNXR97811, MNXR141920

10. dTTP:cytidine 5'-phosphotransferase (R02096), EC 2.7.1.48
   Cytidine + TTP <-> CMP + dTDP + H+  (cytosol)
   Genes: EP10_01550
   KEGG R02096; MetaNetX MNXR97808, MNXR141919

11. ATP:dTDP phosphotransferase (YNK1_6), EC 2.7.4.6
   ATP + dTDP <-> ADP + TTP  (cytosol)
   Genes: KFX32670.1 and EP10_12325
   Rhea 27683, 27685; KEGG R02093; MetaNetX MNXR101937, MNXR141917

12. ATP:dTMP phosphotransferase (DTMPK), EC 2.7.4.9, 2.7.4.13, 2.7.4.12
   ATP + dTMP + H+ <-> ADP + dTDP  (cytosol)
   Genes: EP10_01200 and KFX36497.1
   Rhea 13520, 13518; KEGG R02094; MetaNetX MNXR97804

13. Uridine 5'-monophosphate phosphohydrolase (NTD2), EC 3.1.3.5
   H2O + UMP -> Phosphate + Uridine  (cytosol)
   Genes: KFX35532.1 and EP10_11315 and KFX32882.1
   Rhea 29362; KEGG R00963; MetaNetX MNXR102032

14. UTP:uridine 5'-phosphotransferase (R00967), EC 2.7.1.48
   Uridine + UTP <-> H+ + UDP + UMP  (cytosol)
   Genes: EP10_01550
   KEGG R00967; MetaNetX MNXR105177

15. dGTP:uridine 5'-phosphotransferase (R01880), EC 2.7.1.48
   dGTP + Uridine <-> dGDP + H+ + UMP  (cytosol)
   Genes: EP10_01550
   KEGG R01880; MetaNetX MNXR97351

16. dGTP:cytidine 5'-phosphotransferase (R02091), EC 2.7.1.48
   Cytidine + dGTP <-> CMP + dGDP + H+  (cytosol)
   Genes: EP10_01550
   KEGG R02091; MetaNetX MNXR97326

17. GTP:uridine 5'-phosphotransferase (URIK2), EC 2.7.1.48
   GTP + Uridine <-> GDP + H+ + UMP  (cytosol)
   Genes: EP10_01550 or KFX36254.1
   Rhea 27653; KEGG R00968; MetaNetX MNXR105163

18. ATP:UMP phosphotransferase (URA6_1), EC 2.7.4.22, 2.7.4.14, 2.7.4.4
   ATP + H+ + UMP <-> ADP + UDP  (cytosol)
   Genes: KFX31147.1 or (EP10_11660 and KFX32711.1) or (EP10_01275 and KFX36466.1)
   Rhea 24401, 24403; KEGG R00158; MetaNetX MNXR105118

19. ATP:uridine 5'-phosphotransferase (URK1_3), EC 2.7.1.48
   ATP + Uridine <-> ADP + H+ + UMP  (cytosol)
   Genes: EP10_01550 or KFX36254.1
   Rhea 16826, 16828; KEGG R00964; MetaNetX MNXR105162

20. dUTP:uridine 5'-phosphotransferase (R02332), EC 2.7.1.48
   dUTP + Uridine <-> dUDP + H+ + UMP  (cytosol)
   Genes: EP10_01550
   KEGG R02332; MetaNetX MNXR97823

21. dUTP:cytidine 5'-phosphotransferase (R02372), EC 2.7.1.48
   Cytidine + dUTP <-> CMP + dUDP + H+  (cytosol)
   Genes: EP10_01550
   KEGG R02372; MetaNetX MNXR97821

22. ATP:dUDP phosphotransferase (NDPK6), EC 2.7.4.6
   ATP + dUDP <-> ADP + dUTP  (cytosol)
   Genes: KFX32670.1 and EP10_12325
   Rhea 28585, 28583; KEGG R02331; MetaNetX MNXR101938

23. dUTP nucleotidohydrolase (DUT1), EC 3.6.1.19, 3.6.1.23
   dUTP + H2O -> dUMP + 2 H+ + PPi  (cytosol)
   Genes: EP10_18805
   Rhea 10251, 10249; KEGG R02100; MetaNetX MNXR97822

24. ATP:deoxyuridine 5'-phosphotransferase (U15), EC 2.7.1.21
   ATP + Deoxyuridine <-> ADP + dUMP + H+  (cytosol)
   Genes: EP10_10295 and KFX33106.1
   Rhea 28207, 28209; KEGG R02099; MetaNetX MNXR97817

25. dCTP aminohydrolase (dUMP-forming) (R07307), EC 3.5.4.30
   dCTP + 2 H2O <-> dUMP + H+ + NH3 + PPi  (cytosol)
   Genes: KFX34881.1 and EP10_05440
   Rhea 19208; KEGG R07307; MetaNetX MNXR110979

26. ATP:dUMP phosphotransferase (URIDK3), EC 2.7.4.9, 2.7.4.4
   ATP + dUMP + H+ <-> ADP + dUDP  (cytosol)
   Genes: KFX31147.1 or (EP10_01275 and KFX36466.1)
   Rhea 30658, 30656; KEGG R02098; MetaNetX MNXR105160

27. 2'-Deoxyuridine 5'-monophosphate phosphohydrolase (NTD1), EC 3.1.3.5
   dUMP + H2O -> Deoxyuridine + Phosphate  (cytosol)
   Genes: KFX35532.1 and EP10_11315 and KFX32882.1
   Rhea 29358; KEGG R02102; MetaNetX MNXR102028

28. deoxyuridine:orthophosphate 2-deoxy-D-ribosyltransferase (DURIPP), EC 2.4.2.4, 2.4.2.23, 2.4.2.1, 2.4.2.3
   Deoxyuridine + Phosphate <-> deoxyribose-1-phosphate + Uracil  (cytosol)
   Genes: (EP10_18360 and EP10_08475 and KFX30931.1) or EP10_18355
   Rhea 22827; KEGG R02484; MetaNetX MNXR138258, MNXR97818

29. thymidine:phosphate deoxy-alpha-D-ribosyltransferase (TMDPP), EC 2.4.2.4, 2.4.2.2
   Phosphate + Thymidine <-> deoxyribose-1-phosphate + Thymine  (cytosol)
   Genes: KFX30930.1
   Rhea 16040; KEGG R01570; MetaNetX MNXR138868, MNXR104887

30. 5,6-Dihydrothymine:NAD+ oxidoreductase (R01414), EC 1.3.1.1
   Dihydrothymine + NAD <-> H+ + NADH + Thymine  (cytosol)
   Genes: EP10_12385 and KFX32682.1
   Rhea 28794; KEGG R01414; MetaNetX MNXR105323

31. 5,6-Dihydrouracil:NAD+ oxidoreductase (R00977), EC 1.3.1.1
   Hydrouracil + NAD <-> H+ + NADH + Uracil  (cytosol)
   Genes: EP10_12385 and KFX32682.1
   Rhea 20192; KEGG R00977; MetaNetX MNXR97816

32. uracil hydro-lyase (adding D-ribose 5-phosphate;pseudouridine-5'-phosphate-forming) (R01055), EC 3.2.-.-, 4.2.1.70
   ribose-5-phosphate + Uracil -> H2O + Pseudouridine 5'-phosphate  (cytosol)
   Genes: (EP10_11605 and KFX31162.1 and KFX32700.1 and EP10_17195) or (EP10_09050 and EP10_11970 and EP10_14780)
   Rhea 18340; KEGG R01055; MetaNetX MNXR106808

33. UMP:diphosphate phospho-alpha-D-ribosyltransferase (FUR1), EC 2.4.2.9
   PRPP + Uracil -> H+ + PPi + UMP  (cytosol)
   Genes: EP10_14790 and EP10_10225 and KFX33092.1
   Rhea 13020; KEGG R00966; MetaNetX MNXR105142

34. ITP:uridine 5'-phosphotransferase (URIK3), EC 2.7.1.48
   ITP + Uridine <-> H+ + IDP + UMP  (cytosol)
   Genes: EP10_01550 or KFX36254.1
   KEGG R00970; MetaNetX MNXR105164

35. ITP:cytidine 5'-phosphotransferase (CYTDK3), EC 2.7.1.48
   Cytidine + ITP <-> CMP + H+ + IDP  (cytosol)
   Genes: KFX32649.1 and EP10_12210
   KEGG R00962; MetaNetX MNXR100885

36. Uridine:phosphate alpha-D-ribosyltransferase (PYNP2), EC 2.4.2.2, 2.4.2.3
   Phosphate + Uridine <-> Ribose 1-phosphate + Uracil  (cytosol)
   Genes: EP10_18355
   Rhea 24391; KEGG R01876; MetaNetX MNXR103377

37. Cytidine:orthophosphate alpha-D-ribosyltransferase (PYNP1r), EC 2.4.2.2
   Cytidine + Phosphate <-> Cytosine + Ribose 1-phosphate  (cytosol)
   Genes: EP10_18355
   KEGG R02296; MetaNetX MNXR103376

38. 5,10-Methylenetetrahydrofolate:dUMP C-methyltransferase (CDC21), EC 2.1.1.45
   dUMP + 5-10-Methylenetetrahydrofolate -> Dihydrofolate + dTMP  (cytosol)
   Genes: EP10_11260 and KFX32871.1
   Rhea 12107, 12105; KEGG R02101; MetaNetX MNXR104889, MNXR141921

39. Thymidylate 5'-phosphohydrolase (NTD5pp), EC 3.1.3.35, 3.1.3.5
   dTMP + H2O -> Phosphate + Thymidine  (cytosol)
   Genes: KFX35532.1 and EP10_11315 and KFX32882.1
   Rhea 11083; KEGG R01569; MetaNetX MNXR102035

40. ATP:thymidine 5'-phosphotransferase (U16), EC 2.7.1.21
   ATP + Thymidine <-> ADP + dTMP + H+  (cytosol)
   Genes: EP10_10295 and KFX33106.1
   Rhea 19132, 19130; KEGG R01567; MetaNetX MNXR104885

41. NADPH:oxidized-thioredoxin oxidoreductase (TRDR), EC 1.8.1.9, 1.6.4.5
   H+ + NADPH + trdox <-> NADP + trdrd  (cytosol)
   Genes: EP10_04630 and EP10_12175 and EP10_09985 and EP10_13015 and KFX32314.1
   Rhea 20348; KEGG R02016; MetaNetX MNXR104766

42. 2'-Deoxyuridine 5'-diphosphate:oxidized-thioredoxin 2'-oxidoreductase (RNDR4n), EC 1.17.4.1
   trdrd + UDP -> dUDP + H2O + trdox  (cytosol)
   Genes: EP10_08150 or EP10_08145
   Rhea 28028, 28029; KEGG R02018; MetaNetX MNXR104066

43. ATP:CDP phosphotransferase (YNK1_2), EC 2.7.4.6
   ATP + CDP <-> ADP + CTP  (cytosol)
   Genes: KFX32670.1 and EP10_12325
   Rhea 25238, 25240; KEGG R00570; MetaNetX MNXR101936

44. UTP:ammonia ligase (ADP-forming) (URA7_2), EC 6.3.4.2
   ATP + NH3 + UTP <-> ADP + CTP + 2 H+ + Phosphate  (cytosol)
   Genes: EP10_13800 or (EP10_07385 and KFX34240.1)
   Rhea 16600; KEGG R00571; MetaNetX MNXR96944

45. 2'-Deoxycytidine 5'-monophosphate phosphohydrolase (NTD3), EC 3.1.3.-, 3.1.3.5
   dCMP + H2O -> Deoxycytidine + Phosphate  (cytosol)
   Genes: KFX35532.1 and EP10_11315 and KFX32882.1
   Rhea 29366, 29364; KEGG R01664; MetaNetX MNXR102033

46. Deoxycytidine aminohydrolase (CDD1_2), EC 3.5.4.5, 3.5.4.14
   Deoxycytidine + H2O + H+ -> Deoxyuridine + NH3  (cytosol)
   Genes: (KFX34881.1 and EP10_05440) or EP10_06915
   Rhea 13436; KEGG R02485; MetaNetX MNXR97207

47. dCMP aminohydrolase (DCMPDA2ir), EC 3.5.4.12
   dCMP + H2O + H+ -> dUMP + NH3  (cytosol)
   Genes: EP10_05300
   Rhea 22927; KEGG R01663; MetaNetX MNXR97185

48. Orotidine-5'-phosphate:diphosphate phospho-alpha-D-ribosyl-transferase (URA5), EC 2.4.2.10
   Orotate + PRPP -> H+ + Orotidylic acid + PPi  (cytosol)
   Genes: (KFX31719.1 and EP10_14835) or (EP10_03095 and KFX35719.1)
   Rhea 10383; KEGG R01870; MetaNetX MNXR102231

49. orotidine-5'-phosphate carboxy-lyase (UMP-forming) (URA3), EC 4.1.1.23
   H+ + Orotidylic acid -> CO2 + UMP  (cytosol)
   Genes: KFX31718.1 and EP10_14830
   Rhea 11597, 11599; KEGG R00965; MetaNetX MNXR102190

50. (S)-dihydroorotate amidohydrolase (URA4), EC 3.5.2.3
   S-Dihydroorotate + H2O <-> N-Carbamoyl-L-aspartate + H+  (cytosol)
   Genes: (EP10_14805 and KFX31713.1) or (KFX32774.1 and EP10_11425)
   Rhea 24299; KEGG R01993; MetaNetX MNXR97428

51. Cytidine-5'-monophosphate phosphohydrolase (NTD4), EC 3.1.3.5, 3.1.3.91
   CMP + H2O -> Cytidine + Phosphate  (cytosol)
   Genes: KFX35532.1 and EP10_11315 and KFX32882.1
   Rhea 29368, 29370; KEGG R00511; MetaNetX MNXR102034

52. GTP:cytidine 5'-phosphotransferase (URK1_2), EC 2.7.1.-, 2.7.1.48
   Cytidine + GTP <-> CMP + GDP + H+  (cytosol)
   Genes: EP10_01550 or KFX36254.1
   Rhea 28165; KEGG R00517; MetaNetX MNXR97042

53. ATP:cytidine 5'-phosphotransferase (CYTDK1), EC 2.7.1.-, 2.7.1.48, 2.7.1.213
   ATP + Cytidine <-> ADP + CMP + H+  (cytosol)
   Genes: EP10_01550 or KFX36254.1
   Rhea 24677, 24675; KEGG R00513; MetaNetX MNXR97041

54. UTP:cytidine 5'-phosphotransferase (R00516), EC 2.7.1.48
   Cytidine + UTP <-> CMP + H+ + UDP  (cytosol)
   Genes: EP10_01550 or KFX36254.1
   KEGG R00516; MetaNetX MNXR105173

55. Cytidine aminohydrolase (CDD1_1), EC 3.5.4.5
   Cytidine + H2O + H+ -> NH3 + Uridine  (cytosol)
   Genes: (KFX34881.1 and EP10_05440) or EP10_06915
   Rhea 16072, 16070; KEGG R01878; MetaNetX MNXR97039

56. P1,P4-bis(5'-uridyl)-tetraphosphate uridylohydrolase (R00969), EC 3.6.1.17
   UppppU + H2O -> H+ + UMP + UTP  (cytosol)
   Genes: EP10_08675
   KEGG R00969; MetaNetX MNXR141855, MNXR106766

57. UTP:L-glutamine amido-ligase (ADP-forming) (URA8_1), EC 6.3.4.2
   ATP + L-Glutamine + H2O + UTP -> ADP + CTP + L-Glutamate + 2 H+ + Phosphate  (cytosol)
   Genes: EP10_13800 or (EP10_07385 and KFX34240.1)
   Rhea 26427, 26429; KEGG R00573; MetaNetX MNXR96945

58. ATP:UDP phosphotransferase (YNK1_1), EC 2.7.4.6
   ATP + UDP <-> ADP + UTP  (cytosol)
   Genes: KFX32670.1 and EP10_12325
   Rhea 25101, 25099; KEGG R00156; MetaNetX MNXR101935

59. hydrogen-carbonate:L-glutamine amido-ligase (ADP-forming, carbamate-phosphorylating) (CBPS), EC 6.3.5.5
   2 ATP + L-Glutamine + H2O + H2CO3 -> 2 ADP + Carbamoylphosphate + L-Glutamate + 2 H+ + Phosphate  (cytosol)
   Genes: EP10_14810 and EP10_03435 and EP10_03440 and EP10_14815
   Rhea 18636, 18634; KEGG R00575; MetaNetX MNXR96485

60. carbamoyl-phosphate:L-aspartate carbamoyltransferase (ASPCTn), EC 2.1.3.2
   L-Aspartate + Carbamoylphosphate -> N-Carbamoyl-L-aspartate + H+ + Phosphate  (cytosol)
   Genes: EP10_14800
   Rhea 20016; KEGG R01397; MetaNetX MNXR96080

61. 5,6-Dihydrouracil amidohydrolase (DIHYP), EC 3.5.2.2
   Hydrouracil + H2O -> 3-Ureidopropanoate + H+  (cytosol)
   Genes: KFX32827.1 and KFX32571.1 and KFX30945.1
   Rhea 16124; KEGG R02269; MetaNetX MNXR97432

62. 5,6-Dihydrothymine amidohydrolase (DHPM2), EC 3.5.2.2
   Dihydrothymine + H2O -> 3-Ureidoisobutyrate + H+  (cytosol)
   Genes: KFX32827.1 and KFX30945.1 and KFX32571.1
   Rhea 37336; KEGG R03055; MetaNetX MNXR107917, MNXR97433